ergot alkaloid biosynthetic gene cluster (FunBGCs FBGC00355)

Organism: Epichloe festucae var. lolii Lp19
Core enzymes: NRPS

Genes, in cluster order
- easH (ABM91453.1; 185 aa, +): partial 2OG-Fe(II)-dependent dioxygenase EasH
- easA (ABM91449.1; 380 aa, -): Probable inactive reductase EasA
- easG (ABM91452.1; 288 aa, +): short-chain dehydrogenase/reductase EasG
- easF (ABM91451.1; 344 aa, -): methyltransferase EasF
- easE (ABM91450.1; 605 aa, -): FAD-linked oxidoreductase EasE
- lpsB (ABM91454.1; 1351 aa, +): nonribosomal peptide synthetase LpsB

References: PMID 17308187, doi:10.1128/AEM.00257-07